# Darunavir (USAN/INN)
KEGG drug D03656

## Properties
* Formula: C27H37N3O7S
* Exact mass: 547.2352
* Mol weight: 547.67

## Efficacy
* Antiviral, HIV protease inhibitor

## Targets
* HIV protease

## Pathways of the targets
* Viral genome structure (ko03230)
* Viral life cycle - HIV-1 (ko03250)
* Virion - Human immunodeficiency virus (ko03260)

## Metabolism
* Enzyme: CYP3A4

## Interactions
* CYP inhibition: CYP3A4

## Class
* Antiviral
* DG03107  Anti-HIV agent
* DG01647  HIV protease inhibitor
* Metabolizing enzyme substrate
* DG01633  CYP3A/CYP3A4 substrate
* DG02913  CYP3A4 substrate
* Metabolizing enzyme inhibitor
* DG02852  CYP3A/CYP3A4 inhibitor
* DG01522  CYP3A4 inhibitor

## Classification
* Anatomical Therapeutic Chemical (ATC) classification > J ANTIINFECTIVES FOR SYSTEMIC USE > J05 ANTIVIRALS FOR SYSTEMIC USE > J05A DIRECT ACTING ANTIVIRALS > J05AE Protease inhibitors > J05AE10 Darunavir
* Drug groups > Antiviral > DG03107  Anti-HIV agent > DG01647  HIV protease inhibitor > DG00659  Darunavir
* Drug groups > Metabolizing enzyme substrate > DG01633  CYP3A/CYP3A4 substrate > DG02913  CYP3A4 substrate > DG00659  Darunavir
* Drug groups > Metabolizing enzyme inhibitor > DG02852  CYP3A/CYP3A4 inhibitor > DG01522  CYP3A4 inhibitor > DG00659  Darunavir
* Drug classes > Antiviral > DG03107  Anti-HIV agent
* Antimicrobials > Antivirals > Polyprotein cleavage inhibitor > HIV protease inhibitor
* New drug approvals in Europe [br08329.html] > European public assessment reports (EPAR) authorised medicine
* Drug metabolizing enzymes and transporters [br08309.html] > Drug metabolizing enzymes

## Comment
* ATC code: J05AE10
* Chemical structure group: DG00659
* Product (DG00659): D03656<US> D06478<JP/US> D12637<US> D12752<US>
* Product (mixture): D10832<JP/US> D11382<JP/US>

## Cross-references
* CAS: 206361-99-1
* PubChem: 17397753
* ChEBI: 367163
* PDB-CCD: 017[PDBj]
* LigandBox: D03656
* NIKKAJI: J2.037.394F
